MNXR118535: long-chain-acyl-CoA dehydrogenase

Reaction: (2E)-tetradecenoyl-CoA (MNXM1104173) + a reduced electron-transfer flavoprotein (MNXM2229) = tetradecanoyl-CoA (MNXM1104283) + an oxidized electron-transfer flavoprotein (MNXM53428)
Not balanced or not checked.
Compounds:
- (2E)-tetradecenoyl-CoA (MNXM1104173; chebi:61405), C35H56N7O17P3S, charge -4, SMILES CCCCCCCCCCC/C=C/C(=O)SCCNC(=O)CCNC(=O)[C@H](O)C(C)(C)COP(=O)([O-])OP(=O)([O-])OC[C@H]1O[C@@H](N2C=NC3=C2N=CN=C3N)[C@H](O)[C@@H]1OP(=O)([O-])[O-]
- a reduced electron-transfer flavoprotein (MNXM2229; metacycM:ETF-Reduced), C13H13N4O2*, charge 0, SMILES [*]CN1C2=C(C=C(C)C(C)=C2)NC2=C1NC(=O)NC2=O
- tetradecanoyl-CoA (MNXM1104283; chebi:57385), C35H58N7O17P3S, charge -4, SMILES CCCCCCCCCCCCCC(=O)SCCNC(=O)CCNC(=O)[C@H](O)C(C)(C)COP(=O)([O-])OP(=O)([O-])OC[C@H]1O[C@@H](N2C=NC3=C2N=CN=C3N)[C@H](O)[C@@H]1OP(=O)([O-])[O-]
- an oxidized electron-transfer flavoprotein (MNXM53428; metacycM:ETF-Oxidized), C13H10N4O2*, charge -1, SMILES [*]CN1C2=CC(C)=C(C)C=C2N=C2C(=O)[N-]C(=O)N=C21
EC numbers: 1.3.8.8 (long-chain-acyl-CoA dehydrogenase)

The same reaction in each source database:
- MetaCyc RXN-14131: myristoyl-CoA + an oxidized electron-transfer flavoprotein + H+ => (2E)-tetradec-2-enoyl-CoA + a reduced electron-transfer flavoprotein
- ModelSEED rxn42008: H+ + Myristoyl-CoA + ETF-Oxidized = (2E)-Tetradecenoyl-CoA + ETF-Reduced
